Reaction: H+ + NADPH + 4-Nitroacetophenone <-> NADP+ + 1-(4-Nitrophenyl)ethanol (SABIO-RK)

Bos taurus: prostaglandin-F synthase (EC 1.1.1.188), AKR1C3 (P52897). Source: Purification and characterization of prostaglandin F synthase from bovine liver (PMID 1605628).
  NADPH + 4-Nitroacetophenone + H+ => NADP+ + 1-(4-Nitrophenyl)ethanol; tissue liver; rate law Michaelis-Menten; pH 6.5, 37 °C; Vmax 2.9e-06 mol s^-1 g^-1, concentration(4-Nitroacetophenone) 0 to 0.0005 M, concentration(NADPH) 0.0005 M, Km(4-Nitroacetophenone) 1.19e-05 M
  4-Nitroacetophenone + NADPH + H+ => NADP+ + 1-(4-Nitrophenyl)ethanol; tissue liver; rate law Michaelis-Menten; pH 6.5, 37 °C; Vmax 4.25e-06 mol s^-1 g^-1, Km(NADPH) 5.4e-06 M, concentration(4-Nitroacetophenone) 0.0005 M
Bos taurus: prostaglandin-F synthase (EC 1.1.1.188), AKR1C3 (P52897). Source: Enzymatic formation of prostaglandin F2 alpha from prostaglandin H2 and D2. Purification and properties of prostaglandin F synthetase from bovine lung (PMID 3858278).
  4-Nitroacetophenone + NADPH => NADP+ + 1-(4-Nitrophenyl)ethanol; tissue lung; pH 6.5, 37 °C; concentration(NADP+) 8e-05 M, concentration(4-Nitroacetophenone) 0 to 0.0005 M, Km(4-Nitroacetophenone) 1.3e-05 M
Cavia porcellus: carbonyl reductase (NADPH) (EC 1.1.1.184). Source: Purification and characterization of a novel pyrazole-sensitive carbonyl reductase in guinea pig lung (PMID 6753749).
  NADPH + 4-Nitroacetophenone => NADP+ + 1-(4-Nitrophenyl)ethanol; tissue lung; rate law Michaelis-Menten; pH 6, 25 °C; Vmax 0.0001733 katal g^-1, concentration(NADPH) 8e-05 M, Km(4-Nitroacetophenone) 4e-06 M
  NADPH + 4-Nitroacetophenone => NADP+ + 1-(4-Nitrophenyl)ethanol; tissue lung; rate law Michaelis-Menten; pH 6, 25 °C; Km(NADPH) 2.6e-06 M, concentration(4-Nitroacetophenone) 0.001 M, Vmax 0.0001733 katal g^-1
  NADPH + 4-Nitroacetophenone => NADP+ + 1-(4-Nitrophenyl)ethanol; tissue lung; rate law Competitive product inhibition; pH 6, 25 °C; Ki(NADP+) 1.4e-05 M
  4-Nitroacetophenone + NADPH => 1-(4-Nitrophenyl)ethanol + NADP+; tissue lung; inhibited by NAD+; rate law Competitive inhibition; pH 6, 25 °C; Ki(NAD+) 0.0023 M
  NADPH + 4-Nitroacetophenone => 1-(4-Nitrophenyl)ethanol + NADP+; tissue lung; inhibited by Pyrazole; rate law Noncompetitive inhibition; pH 6, 25 °C; Ki(Pyrazole) 8.4e-05 M, concentration(NADPH) 8e-05 M
  NADPH + 4-Nitroacetophenone => NADP+ + 1-(4-Nitrophenyl)ethanol; tissue lung; inhibited by Pyrazole; rate law Noncompetitive inhibition; pH 6, 25 °C; Ki(Pyrazole) 5e-05 M, concentration(4-Nitroacetophenone) 0.001 M
Homo sapiens: carbonyl reductase (NADPH) (EC 1.1.1.184), CBR3 (O75828). Source: Carbonyl reductase from human testis: purification and comparison with carbonyl reductase from human brain and rat testis (PMID 1540623).
  H+ + 4-Nitroacetophenone + NADPH => 1-(4-Nitrophenyl)ethanol + NADP+; tissue testis; rate law Michaelis-Menten; 30 °C; Km(4-Nitroacetophenone) 0.0013 M, concentration(NADPH) 0.0001 M
  4-Nitroacetophenone + NADPH + H+ => NADP+ + 1-(4-Nitrophenyl)ethanol; tissue testis; rate law Michaelis-Menten; 30 °C; concentration(NADPH) 0.0001 M, Km(4-Nitroacetophenone) 0.0025 M
  4-Nitroacetophenone + NADPH + H+ => 1-(4-Nitrophenyl)ethanol + NADP+; tissue testis; rate law Michaelis-Menten; 30 °C; concentration(NADPH) 0.0001 M, Km(4-Nitroacetophenone) 0.0019 M
  NADPH + 4-Nitroacetophenone + H+ => NADP+ + 1-(4-Nitrophenyl)ethanol; tissue brain; rate law Michaelis-Menten; 30 °C; Km(4-Nitroacetophenone) 0.0021 M, concentration(NADPH) 0.0001 M
  H+ + NADPH + 4-Nitroacetophenone => NADP+ + 1-(4-Nitrophenyl)ethanol; tissue brain; rate law Michaelis-Menten; 30 °C; concentration(NADPH) 0.0001 M, Km(4-Nitroacetophenone) 0.0019 M
  H+ + NADPH + 4-Nitroacetophenone => 1-(4-Nitrophenyl)ethanol + NADP+; tissue brain; rate law Michaelis-Menten; 30 °C; Km(4-Nitroacetophenone) 0.0027 M, concentration(NADPH) 0.0001 M
Homo sapiens: carbonyl reductase (NADPH) (EC 1.1.1.184), CBR1 (P16152). Source: Properties and tissue distribution of mouse monomeric carbonyl reductase (PMID 9743262).
  4-Nitroacetophenone + H+ + NADPH => NADP+ + 1-(4-Nitrophenyl)ethanol; tissue liver; rate law Michaelis-Menten; recombinant; pH 7, 25 °C; concentration(NADPH) 7.5e-05 M, Km(4-Nitroacetophenone) 0.0013 M, Vmax 4.5e-05 mol s^-1 g^-1
Mesocricetus auratus: carbonyl reductase (NADPH) (EC 1.1.1.184), Q9Z245. Source: Enzymatic characteristics and subcellular distribution of a short-chain dehydrogenase/reductase family protein, P26h, in hamster testis and epididymis (PMID 11141073).
  4-Nitroacetophenone + NADPH => 1-(4-Nitrophenyl)ethanol + NADP+; tissue testis
  values for wildtype P26h, pH 7.0, 25.0 °C: Km(NADPH) 7.9e-05 M, Km(4-Nitroacetophenone) 1.3e-05 M
  values for mutant L39R, pH 7.0, 25.0 °C: Km(NADPH) 1.1e-05 M, Km(4-Nitroacetophenone) 3.9e-05 M
  values for mutant TRT, pH 7.0, 25.0 °C: Km(NADPH) 8e-07 M, Km(4-Nitroacetophenone) 8e-06 M
Mus musculus: With NAD(+) or NADP(+) as acceptor (EC 1.1.1), Akr1c21 (Q91WR5). Source: Mouse liver dihydrodiol dehydrogenases. Identity of the predominant and a minor form with 17 beta-hydroxysteroid dehydrogenase and aldehyde reductase (PMID 3276326).
  H+ + 4-Nitroacetophenone + NADPH => NADP+ + 1-(4-Nitrophenyl)ethanol; tissue liver; pH 6, 25 °C; concentration(NADPH) 8e-05 M, Vmax 1.983e-05 mol s^-1 g^-1, Km(4-Nitroacetophenone) 1.5e-05 M
Mus musculus: carbonyl reductase (NADPH) (EC 1.1.1.184), Cbr1 (P48758). Source: Properties and tissue distribution of mouse monomeric carbonyl reductase (PMID 9743262).
  H+ + 4-Nitroacetophenone + NADPH => 1-(4-Nitrophenyl)ethanol + NADP+; tissue cerebellum; rate law Michaelis-Menten; recombinant; pH 7, 25 °C; Vmax 5.167e-05 mol s^-1 g^-1, concentration(NADPH) 7.5e-05 M, Km(4-Nitroacetophenone) 0.00019 M
  4-Nitroacetophenone + H+ + NADPH => 1-(4-Nitrophenyl)ethanol + NADP+; tissue cerebellum; rate law Michaelis-Menten; recombinant; pH 7, 25 °C; concentration(4-Nitroacetophenone) 0.001 M, Km(NADPH) 3e-06 M
Mus musculus: 3(or 17)alpha-hydroxysteroid dehydrogenase (EC 1.1.1.209), Akr1c21 (Q91WR5). Source: Characterization of two isoforms of mouse 3(17)alpha-hydroxysteroid dehydrogenases of the aldo-keto reductase family (PMID 15577209).
  4-Nitroacetophenone + NADPH + H+ => 1-(4-Nitrophenyl)ethanol + NADP+; tissue kidney; rate law Michaelis-Menten; recombinant; pH 7, 25 °C; Km(4-Nitroacetophenone) 5.1e-05 M, kcat/Km(4-Nitroacetophenone) 1667 M^-1 s^-1, concentration(NADPH) 0.0001 M, kcat 0.09667 s^-1
  H+ + 4-Nitroacetophenone + NADPH => 1-(4-Nitrophenyl)ethanol + NADP+; tissue kidney; rate law Michaelis-Menten; recombinant; pH 7, 25 °C; concentration(NADPH) 0.0001 M, kcat/Km(4-Nitroacetophenone) 5000 M^-1 s^-1, Km(4-Nitroacetophenone) 4.3e-05 M, kcat 0.2 s^-1
Mus musculus: 3alpha-hydroxysteroid dehydrogenase (B-specific) (EC 1.1.1.50). Source: Purification and characterization of NADP+-dependent 3 alpha-hydroxysteroid dehydrogenase from mouse liver cytosol (PMID 3170514).
  NADPH + 4-Nitroacetophenone + H+ => NADP+ + 1-(4-Nitrophenyl)ethanol; tissue liver; rate law Michaelis-Menten; pH 7, 25 °C; Km(4-Nitroacetophenone) 0.00055 M, Vmax 5.983e-05 mol s^-1 g^-1, concentration(NADPH) 7.5e-05 M, Vmax/Km(4-Nitroacetophenone) 0.1088 katal M^-1 g^-1
Oryctolagus cuniculus: carbonyl reductase (NADPH) (EC 1.1.1.184).
  NADPH + H+ + 4-Nitroacetophenone => 1-(4-Nitrophenyl)ethanol + NADP+; pH 5, 25 °C; Km(4-Nitroacetophenone) 9.3e-05 M, concentration(NADPH) 8e-05 M, concentration(4-Nitroacetophenone) 0 to 0.001 M
  NADPH + 4-Nitroacetophenone + H+ => NADP+ + 1-(4-Nitrophenyl)ethanol; pH 5.4, 25 °C; concentration(NADPH) 8e-05 M, concentration(4-Nitroacetophenone) 0 to 0.001 M, Km(4-Nitroacetophenone) 0.0036 M
  4-Nitroacetophenone + H+ + NADPH => NADP+ + 1-(4-Nitrophenyl)ethanol; pH 6, 25 °C; Km(4-Nitroacetophenone) 0.00066 M, concentration(4-Nitroacetophenone) 0 to 0.001 M, concentration(NADPH) 8e-05 M
Rattus norvegicus: carbonyl reductase (NADPH) (EC 1.1.1.184), Dcxr (Q920P0). Source: Identification of amino acid residues involved in substrate recognition of L-xylulose reductase by site-directed mutagenesis (PMID 12604240).
  4-Nitroacetophenone + NADPH => 1-(4-Nitrophenyl)ethanol + NADP+; Vmax/Km(4-Nitroacetophenone) 0.04833 katal M^-1 g^-1, Km(4-Nitroacetophenone) 0.00042 M, Vmax 2e-05 katal g^-1
  NADPH + 4-Nitroacetophenone => NADP+ + 1-(4-Nitrophenyl)ethanol; Km(4-Nitroacetophenone) 0.00057 M, Vmax 3.333e-06 katal g^-1, Vmax/Km(4-Nitroacetophenone) 0.005833 katal M^-1 g^-1
  4-Nitroacetophenone + NADPH => NADP+ + 1-(4-Nitrophenyl)ethanol; Km(4-Nitroacetophenone) 0.00014 M, Vmax/Km(4-Nitroacetophenone) 0.06667 katal M^-1 g^-1, Vmax 9.334e-06 katal g^-1
  4-Nitroacetophenone + NADPH => NADP+ + 1-(4-Nitrophenyl)ethanol; Vmax 0.00013 katal g^-1, Km(4-Nitroacetophenone) 0.0002 M, Vmax/Km(4-Nitroacetophenone) 0.65 katal M^-1 g^-1
Rattus norvegicus: alcohol dehydrogenase (NADP+) (EC 1.1.1.2).
  4-Nitroacetophenone + NADPH + H+ => 1-(4-Nitrophenyl)ethanol + NADP+; pH 6, 30 °C; Km(4-Nitroacetophenone) 0.0014 M, Vmax 1.088e-05 katal g^-1, concentration(NADPH) 0.0001 M, concentration(unknown compound) 0.05 mg/ml
Rattus norvegicus: 3alpha-hydroxysteroid dehydrogenase (A-specific) (EC 1.1.1.213), Akr1c9 (P23457). Source: Overexpression and mutagenesis of the cDNA for rat liver 3 alpha-hydroxysteroid/dihydrodiol dehydrogenase. Role of cysteines and tyrosines in catalysis (PMID 8175784).
  H+ + 4-Nitroacetophenone + NADPH => NADP+ + 1-(4-Nitrophenyl)ethanol; tissue liver; rate law Ordered Bi Bi; recombinant; pH 6, 25 °C; Km(4-Nitroacetophenone) 0.00023 ± 2e-05 M, kcat 1.09 ± 0.03167 s^-1, kcat/Km(4-Nitroacetophenone) 5000 M^-1 s^-1, concentration(4-Nitroacetophenone) 0.0001705 to 0.001136 M, concentration(NADPH) 0.00018 M
  H+ + 4-Nitroacetophenone + NADPH => 1-(4-Nitrophenyl)ethanol + NADP+; tissue liver; rate law Ordered Bi Bi; pH 6, 25 °C; kcat 1.31 ± 0.03 s^-1, concentration(4-Nitroacetophenone) 0.0001705 to 0.001136 M, Km(4-Nitroacetophenone) 0.000134 ± 1.3e-05 M, kcat/Km(4-Nitroacetophenone) 1e+04 M^-1 s^-1, concentration(NADPH) 0.00018 M
Rattus norvegicus: 3alpha-hydroxysteroid dehydrogenase (B-specific) (EC 1.1.1.50). Source: Purification and properties of a 3 alpha-hydroxysteroid dehydrogenase of rat liver cytosol and its inhibition by anti-inflammatory drugs (PMID 6435601).
  4-Nitroacetophenone + H+ + NADPH => 1-(4-Nitrophenyl)ethanol + NADP+; tissue liver; concentration(NADPH) 0.00018 M, concentration(4-Nitroacetophenone) 0.0023 M, specific enz. activity 4.833e-05 mol s^-1 g^-1
  4-Nitroacetophenone + H+ + NADPH => NADP+ + 1-(4-Nitrophenyl)ethanol; tissue liver; pH 6, 25 °C; concentration(NADPH) 0.00018 M, Vmax/Km(4-Nitroacetophenone) 0.1582 l g^-1 s^-1, Vmax 7.5e-05 ± 1.217e-05 mol s^-1 g^-1, concentration(4-Nitroacetophenone) 7e-05 to 0.00105 M, Km(4-Nitroacetophenone) 0.000474 ± 7.1e-05 M
  4-Nitroacetophenone + NADPH + H+ => NADP+ + 1-(4-Nitrophenyl)ethanol; tissue liver; specific enz. activity 4.8e-05 mol s^-1 g^-1, concentration(NADPH) 0.00018 M, concentration(4-Nitroacetophenone) 0.001 M
Rattus norvegicus: estradiol 17beta-dehydrogenase (EC 1.1.1.62), Akr1c1 (Q3MHS3). Source: Molecular cloning of a novel type of rat cytoplasmic 17beta-hydroxysteroid dehydrogenase distinct from the type 5 isozyme (PMID 16788056).
  4-Nitroacetophenone + NADPH + H+ => NADP+ + 1-(4-Nitrophenyl)ethanol; tissue liver; rate law Michaelis-Menten; recombinant; pH 7.4, 25 °C; kcat 0.1383 s^-1, Km(4-Nitroacetophenone) 8.4e-05 M, kcat/Km(4-Nitroacetophenone) 1667 M^-1 s^-1, concentration(NADPH) 0.0001 M